Pathway: L-arginine biosynthesis
Organism: Ralstonia pickettii (strain 12J)

Class: Amino-acid biosynthesis

Sub-pathway: L-arginine from L-ornithine and carbamoyl phosphate
Step 2 of 3: Argininosuccinate synthase, gene argG (Rpic_2829), UniProt B2UBA3, EC 6.3.4.5
  L-citrulline + L-aspartate + ATP = 2-(N(omega)-L-arginino)succinate + AMP + diphosphate + H(+) [RHEA:10932]
  Location: Cytoplasm
  Evidence for the pathway: by sequence model
Step 3 of 3: Argininosuccinate lyase, gene argH (Rpic_2577), UniProt B2UA10, EC 4.3.2.1
  2-(N(omega)-L-arginino)succinate = fumarate + L-arginine [RHEA:24020]
  Location: Cytoplasm
  Evidence for the pathway: by sequence model
